Pantothenate and CoA biosynthesis in Crypthecodinium cohnii
Subsystem of Berzins2022 - Crypthecodinium cohnii medium scale model (BioModels MODEL2112300001), a genome-scale metabolic model of Crypthecodinium cohnii. It holds 16 reactions.

- CO2 + (S)-2-Acetolactate <=> 2 Pyruvate in the cytoplasm. Acetolactate synthase (EC 2.2.1.6), no gene assigned. Included by getKEGGModelForOrganism (using HMMs)
- H2O + 3-Methyl-2-oxobutanoic acid + 5,10-Methylenetetrahydrofolate <=> Tetrahydrofolate + 2-Dehydropantoate in the cytoplasm. 3-methyl-2-oxobutanoate hydroxymethyltransferase (EC 2.1.2.11), no gene assigned. Included by getKEGGModelForOrganism (using HMMs)
- NADP+ + (R)-Pantoate <=> NADPH + H+ + 2-Dehydropantoate in the cytoplasm. 2-dehydropantoate 2-reductase (EC 1.1.1.169), no gene assigned. Included by getKEGGModelForOrganism (using HMMs)
- ATP + Pantetheine <=> ADP + H+ + Pantetheine 4'-phosphate in the cytoplasm. ATP:pantetheine 4'-phosphotransferase (EC 2.7.1.33, 2.7.1.34), no gene assigned. Included by getKEGGModelForOrganism (using HMMs)
- ATP + H+ + Pantetheine 4'-phosphate <=> Diphosphate + Dephospho-CoA in the cytoplasm. ATP:pantetheine-4'-phosphate adenylyltransferase (EC 2.7.7.3), no gene assigned. Included by getKEGGModelForOrganism (using HMMs)
- ATP + Dephospho-CoA <=> ADP + CoA + H+ in the cytoplasm. Dephospho-CoA kinase (EC 2.7.1.24), no gene assigned. Included by getKEGGModelForOrganism (using HMMs)
- H2O + Pantetheine <=> Pantothenate + Cysteamine in the cytoplasm. Hydrolase Class   RXN R02973 (EC 3.5.1.92), no gene assigned. Included by getKEGGModelForOrganism (using HMMs)
- ATP + beta-Alanine + (R)-Pantoate <=> Diphosphate + AMP + H+ + Pantothenate in the cytoplasm. Pantothenate synthase (EC 6.3.2.1), no gene assigned. Included by getKEGGModelForOrganism (using HMMs)
- ATP + Pantothenate <=> ADP + H+ + D-4'-Phosphopantothenate in the cytoplasm. Pantothenate kinase (EC 2.7.1.33), no gene assigned. Included by getKEGGModelForOrganism (using HMMs)
- ATP + L-Cysteine + D-4'-Phosphopantothenate <=> Diphosphate + AMP + (R)-4'-Phosphopantothenoyl-L-cysteine in the cytoplasm. 4'-Phosphopantothenate:L-cysteine ligase (EC 6.3.2.51), no gene assigned. Included by getKEGGModelForOrganism (using HMMs)
- H+ + (R)-4'-Phosphopantothenoyl-L-cysteine => CO2 + Pantetheine 4'-phosphate in the cytoplasm. Phosphopantothenoylcysteine decarboxylase (EC 4.1.1.36), no gene assigned.
- CTP + L-Cysteine + D-4'-Phosphopantothenate => Diphosphate + CMP + H+ + (R)-4'-Phosphopantothenoyl-L-cysteine in the cytoplasm. Phosphopantothenate-cysteine ligase (EC 6.3.2.5), no gene assigned.
- L-Aspartate <=> CO2 + beta-Alanine in the cytoplasm. Aspartate 1-decarboxylase (EC 4.1.1.11, 4.1.1.15), no gene assigned. Included by getKEGGModelForOrganism (using HMMs)
- ATP + N-((R)-Pantothenoyl)-L-cysteine => ADP + (R)-4'-Phosphopantothenoyl-L-cysteine in the cytoplasm. ATP:pantothenoyl-L-cysteine 4'-phosphotransferase (EC 2.7.1.33), no gene assigned. Included by getKEGGModelForOrganism (using HMMs)
- Pantetheine 4'-phosphate + ATP + H+ <=> Dephospho-CoA + Diphosphate in the mitochondrion. ATP:pantetheine-4'-phosphate adenylyltransferase mitochondrial (EC 2.7.7.3), no gene assigned. Included by getKEGGModelForOrganism (using HMMs)
- Dephospho-CoA + ATP <=> ADP + CoA + H+ in the mitochondrion. Dephospho-CoA kinase mitochondrial (EC 2.7.1.24), no gene assigned. Included by getKEGGModelForOrganism (using HMMs)